Ligand: lysergol
Type: synthetic organic

Targets:
5-HT1B receptor [HTR1B] (agonist, full agonist; pKi 7.5-8.9; human; PMID 1565658, 8863519)
5-HT1D receptor [HTR1D] (agonist, full agonist; pKi 9.2; human; PMID 1565658)
5-ht1e receptor [HTR1E] (agonist, full agonist; pKi 7.4; human; PMID 8863519)